Genistein (USAN)
KEGG drug D11680

[Properties]
  Formula: C15H10O5
  Exact mass: 270.0528
  Mol weight: 270.24
  Source: Medicago sativa

[Efficacy]
  Antineoplastic

[Comment]
  Radiation medical countermeasure and mitigator of normal tissue toxicities from cancer radiotherapy
  Same as: C06563

[Cross-references]
  CAS: 446-72-0
  PubChem: 405226546
  ChEBI: 28088
  PDB-CCD: GEN[PDBj]
